# Tyrosinemia, Transient, of the Newborn (SMP0000494, PW000470)

Organism: Homo sapiens
Category: Metabolite Pathway / Disease

## Description
A transient defect in tyrosine metabolism is a common aminoacidopathy in the premature and full-term human infant. This disorder, termed neonatal tyrosinemia, was first described by Levine and Gordon in 1939. In the intervening years other workers have studied this disorder, and have noted the concurrence of tyrosinemia and tyrosyluria. In a current survey of 15,000 infants, 6 mild tyrosinemia occurred during the first week of life in 10% of full-term infants, and severe tyrosinemia occurred in approximately 30% of premature infants. The enzymatic basis of neonatal tyrosinemia is complex and involves the susceptibility of p-hydroxyphenylpyruvic acid oxidase to inhibition in the presence of its substrate, p-hydroxyphenylpyruvic acid and derivatives. The inhibition is reversible by removal of excess substrate and by reducing agents such as ascorbic acid, 2, 6-dichiorophenolindophenol, and a number of hydroquinone and phenylenediamine compounds.

## Reactions and transport
1. L-Tyrosine => Tyramine + Carbon dioxide; catalyst: Aromatic-L-amino-acid decarboxylase (DDC); EC 4.1.1.28; in Cytosol
2. Oxygen + Tyramine + Water => Homovanillin + Ammonia + Hydrogen peroxide; catalyst: Amiloride-sensitive amine oxidase [copper-containing] (AOC1); EC 1.4.3.22; in Cytosol
3. Homovanillin + NADP + Water => NADPH + p-Hydroxyphenylacetic acid; catalyst: Aldehyde dehydrogenase, dimeric NADP-preferring (ALDH3A1); EC 1.2.1.5; in Cytosol
4. Water + Homovanillin + NAD => Homovanillic acid + Hydrogen Ion + NADH; catalyst: Aldehyde dehydrogenase, dimeric NADP-preferring (ALDH3A1); EC 1.2.1.5; in Cytoplasm
5. Oxygen + Tyramine + Water => Homovanillin + Ammonia + Hydrogen peroxide; catalyst: Amine oxidase [flavin-containing] A (MAOA); EC 1.4.3.4; in Cytosol
6. Oxygen + Tyramine => Water + Dopamine; catalyst: Tyrosinase (TYR); EC 1.14.18.1; in Cell Membrane
7. Oxygen + Dopamine + Water => 3,4-Dihydroxyphenylacetaldehyde + Ammonia + Hydrogen peroxide; catalyst: Amine oxidase [flavin-containing] A (MAOA); EC 1.4.3.4; in Mitochondrial Outer Membrane
8. Water + NAD + 3,4-Dihydroxyphenylacetaldehyde => Hydrogen Ion + 3,4-Dihydroxybenzeneacetic acid + NADH; catalyst: 3,4-Dihydroxyphenylacetaldehyde (HAAO); EC 1.13.11.6; in Cytoplasm
9. 3,4-Dihydroxybenzeneacetic acid + Guaiacol => Homovanillic acid + Pyrocatechol; catalyst: Catechol O-methyltransferase (COMT); EC 2.1.1.6; in Cytoplasm
10. Dopamine + Guaiacol => 3-Methoxytyramine + Pyrocatechol; catalyst: Catechol O-methyltransferase (COMT); EC 2.1.1.6; in Cytoplasm
11. 3-Methoxytyramine + Oxygen + Water => Ammonia + Hydrogen peroxide + Homovanillin; catalyst: Amine oxidase [flavin-containing] A (MAOA); EC 1.4.3.4; in Mitochondrial Outer Membrane
12. Oxygen + Ascorbic acid + Dopamine => Norepinephrine + Dehydroascorbic acid + Water; catalyst: Dopamine beta-hydroxylase (DBH); EC 1.14.17.1; in Cell Membrane
13. Norepinephrine + Oxygen + Water => Ammonia + Hydrogen peroxide + 3,4-Dihydroxymandelaldehyde; catalyst: Amine oxidase [flavin-containing] A (MAOA); EC 1.4.3.4; in Cytosol
14. NAD + 3,4-Dihydroxymandelaldehyde => 3,4-Dihydroxyphenylglycol + NADH; catalyst: Alcohol dehydrogenase 1A (ADH1A); EC 1.1.1.1; in Cytosol
15. 3,4-Dihydroxyphenylglycol + Guaiacol => Vanylglycol + Pyrocatechol; catalyst: Catechol O-methyltransferase (COMT); EC 2.1.1.6; in Cytosol
16. NAD + 3,4-Dihydroxymandelaldehyde + Water => 3,4-Dihydroxymandelic acid + Hydrogen Ion + NADH; catalyst: Aldehyde dehydrogenase, dimeric NADP-preferring (ALDH3A1); EC 1.2.1.5; in Cytosol
17. 3,4-Dihydroxymandelic acid + Guaiacol => Pyrocatechol + Vanillylmandelic acid; catalyst: Catechol O-methyltransferase (COMT); EC 2.1.1.6; in Cytosol
18. Norepinephrine + Guaiacol => Normetanephrine + Pyrocatechol; catalyst: Catechol O-methyltransferase (COMT); EC 2.1.1.6; in Cytosol
19. Oxygen + Normetanephrine + Water => Ammonia + Hydrogen peroxide + 3-Methoxy-4-hydroxyphenylglycolaldehyde; catalyst: Amine oxidase [flavin-containing] A (MAOA); EC 1.4.3.4; in Cytosol
20. NADP + 3-Methoxy-4-hydroxyphenylglycolaldehyde + Water => Vanillylmandelic acid + NADPH; catalyst: Aldehyde dehydrogenase, dimeric NADP-preferring (ALDH3A1); EC 1.2.1.5; in Cytosol
21. Norepinephrine + S-Adenosylmethionine => S-Adenosylhomocysteine + Epinephrine; catalyst: Phenylethanolamine N-methyltransferase (PNMT); EC 2.1.1.28; in Cytosol
22. Oxygen + Epinephrine + Water => Methylamine + Hydrogen peroxide + 3,4-Dihydroxymandelaldehyde; catalyst: Amine oxidase [flavin-containing] A (MAOA); EC 1.4.3.4; in Cytosol
23. Epinephrine + Guaiacol => Pyrocatechol + Metanephrine; catalyst: Catechol O-methyltransferase (COMT); EC 2.1.1.6; in Cytosol
24. Oxygen + Metanephrine + Water => Ammonia + Hydrogen peroxide + 3-Methoxy-4-hydroxyphenylglycolaldehyde; catalyst: Amine oxidase [flavin-containing] A (MAOA); EC 1.4.3.4; in Cytosol
25. Tyramine + Oxygen => Water + L-Dopa; catalyst: Tyrosinase (TYR); EC 1.14.18.1; in Melanosome Membrane
26. Oxygen + 2 L-Dopa => 2 Dopaquinone + 2 Water; catalyst: Tyrosinase (TYR); EC 1.14.18.1; in Cytosol
27. Dopaquinone => Leucodopachrome
28. Leucodopachrome => L-Dopachrome; in Cytosol
29. L-Dopachrome => 5,6-Dihydroxyindole-2-carboxylic acid; catalyst: L-dopachrome tautomerase (DCT); EC 5.3.3.12; in Cytosol
30. Oxygen + 2 5,6-Dihydroxyindole-2-carboxylic acid => Melanin + Water; catalyst: Tyrosinase (TYR); EC 1.14.18.1; in Cytosol
31. Oxygen + L-Dopachrome => 5,6-Dihydroxyindole + Water; catalyst: Tyrosinase (TYR); EC 1.14.18.1; in Cytosol
32. Oxygen + 5,6-Dihydroxyindole => Indole-5,6-quinone + Water; catalyst: Tyrosinase (TYR); EC 1.14.18.1; in Cytosol
33. Indole-5,6-quinone => Melanin; in Cytosol
34. Oxygen + L-Dopa + Tetrahydrobiopterin => 4a-Hydroxytetrahydrobiopterin + Dopamine; catalyst: Aromatic-L-amino-acid decarboxylase (DDC); EC 4.1.1.28; in Cytosol
35. Oxoglutaric acid + L-Tyrosine <=> 4-Hydroxyphenylpyruvic acid + L-Glutamic acid; in Cytosol
36. 4-Hydroxyphenylpyruvic acid => 2-Hydroxy-3-(4-hydroxyphenyl)propenoic acid; catalyst: Macrophage migration inhibitory factor (MIF); in Cytosol
37. 4-Hydroxyphenylpyruvic acid + Oxygen => Carbon dioxide + Homogentisic acid; in Cytosol
38. Oxygen + Homogentisic acid => Maleylacetoacetic acid; catalyst: Homogentisate 1,2-dioxygenase (HGD); EC 1.13.11.5; in Cytosol
39. Maleylacetoacetic acid => 4-Fumarylacetoacetic acid; catalyst: Maleylacetoacetate isomerase (GSTZ1); in Cytosol
40. 4-Fumarylacetoacetic acid + Water => Acetoacetic acid + Fumaric acid; catalyst: Fumarylacetoacetase (FAH); EC 3.7.1.2; in Cytosol
41. L-Aspartic acid + Oxoglutaric acid => Oxalacetic acid + L-Glutamic acid; catalyst: Aspartate aminotransferase, cytoplasmic (GOT1); in Cytosol

## Linked pathways
Thyroid Hormone Synthesis (SMP0000716) via L-Tyrosine; Phenylalanine and Tyrosine Metabolism (SMP0000008) via L-Tyrosine

## Proteins
Amiloride-sensitive amine oxidase [copper-containing] (AOC1, P19801); Phenylethanolamine N-methyltransferase (PNMT, P11086); Amine oxidase [flavin-containing] A (MAOA, P21397); Homogentisate 1,2-dioxygenase (HGD, Q93099); Maleylacetoacetate isomerase (GSTZ1, O43708); 3-hydroxyanthranilate 3,4-dioxygenase (HAAO, P46952); Tyrosinase (TYR, P14679); Macrophage migration inhibitory factor (MIF, P14174); Catechol O-methyltransferase (COMT, P21964); Aspartate aminotransferase, cytoplasmic (GOT1, P17174); Aromatic-L-amino-acid decarboxylase (DDC, P20711); Aldehyde dehydrogenase, dimeric NADP-preferring (ALDH3A1, P30838); Dopamine beta-hydroxylase (DBH, P09172); Fumarylacetoacetase (FAH, P16930); L-dopachrome tautomerase (DCT, P40126); Alcohol dehydrogenase 1A (ADH1A, P07327)

## Metabolites
2-Hydroxy-3-(4-hydroxyphenyl)propenoic acid; 3,4-Dihydroxybenzeneacetic acid; 3,4-Dihydroxymandelaldehyde; 3,4-Dihydroxymandelic acid; 3,4-Dihydroxyphenylacetaldehyde; 3,4-Dihydroxyphenylglycol; 3-Methoxy-4-hydroxyphenylglycolaldehyde; 3-Methoxytyramine; 4-Fumarylacetoacetic acid; 4-Hydroxyphenylpyruvic acid; 4a-Hydroxytetrahydrobiopterin; 5,6-Dihydroxyindole; 5,6-Dihydroxyindole-2-carboxylic acid; Acetoacetic acid; Ammonia; Ascorbic acid; Carbon dioxide; Dehydroascorbic acid; Dopamine; Dopaquinone; Epinephrine; Fumaric acid; Guaiacol; Homogentisic acid; Homovanillic acid; Homovanillin; Hydrogen Ion; Hydrogen peroxide; Indole-5,6-quinone; L-Aspartic acid; L-Dopa; L-Dopachrome; L-Glutamic acid; L-Tyrosine; Leucodopachrome; Maleylacetoacetic acid; Melanin; Metanephrine; Methylamine; NAD; NADH; NADP; NADPH; Norepinephrine; Normetanephrine; Oxalacetic acid; Oxoglutaric acid; Oxygen; Pyrocatechol; S-Adenosylhomocysteine; S-Adenosylmethionine; Tetrahydrobiopterin; Tyramine; Vanillylmandelic acid; Vanylglycol; Water; p-Hydroxyphenylacetic acid

## References
PMID 9343288, PMID 6018968, PMID 25635379, PMID 6577005, PMID 21633705, PMID 7678807, PMID 4387001, PMID 16734418, PMID 10652282, PMID 23157446, PMID 22745813, PMID 1973834, PMID 7908801, PMID 7999802, PMID 1974457, PMID 14702039